YAP1 regulon (part 5 of 10)
Saccharomyces cerevisiae S288c, YEASTRACT+

Systematic name: YML007W
Product: DNA-binding transcription factor YAP1
Targets: 6380 genes: 751 with DNA binding evidence, 6356 with expression evidence, 727 with both
Sign: positive means that the factor raises the gene's expression

TMA17, YDL109C, QRI7, QRI1, DUN1, GET3, BUG1, SNU23, RPN6, YDL094C, SRP14, RAM1, NUR1, ASM4, YDL086W, THI3, MRK1, RXT3, BRE1, YET3, YDL071C, BDF2, YDL062W, USO1, MCH1,
KNH1, NPC2, MTF2, PRP11, GPR1, ARP2, MRX9, RTK1, YDL023C, GPM2, RPN4, OSH2, SLX5, YDL011C, GRX6, APC11, RPT2, PTC1, NTH1, SOK1, SNQ2, PSF1, RAD61, YDR015C, DAD1,
ATG31, PST2, LYS14, YDR034C-A, CPP3, ARO3, ENA1, RSM10, NRG1, BAP3, DET1, DBF4, CDC34, EMC10, UBC5, YDR061W, LCB2, AIM7, RRG1, OCA6, DOS2, DOA4, TPS2, SED1, SHU2,
PET100, VPS41, AFR1, SLU7, ILT1, UBC13, YDR094W, GIS1, BMH2, TRS85, YDR112W, PDS1, YDR114C, MRPL1, VBA4, YDR124W, YDR131C, MRX16, YDR133C, CCW22, RGP1, DOP1, PEX7, YDR154C, HOM2,
SAC3, SEC1, CDC37, STB3, HSP42, RSM24, UBC1, CCT6, SLY1, HST4, YDR193W, MSS116, REF2, CAB5, YDR199W, RAV2, COQ4, MSC2, EBS1, MSS4, TCP1, UPC2, AHA1, ADR1, RAD9,
GTB1, SIR4, COX20, FMN1, MRPL7, AMD2, PEX5, MNN10, TRS23, VHS1, YDR248C, PAM1, CTA1, RKM4, HSP78, YAP6, DIN7, AKR1, PEX10, CIA1, MSW1, CCC2, GLO2, PMP3, RNH202,
GCN2, DPP1, MGP12, INM2, NSE3, YDR290W, DPL1, HDA2, MHR1, CPR5, HNT2, PMT7, SRB7, MCM21, TIM11, YSP2, YDR327W, SKP1, PEX3, UBX5, IRC3, MSN5, MRX8, MRPS28, YDR338C,
HXT7, HXT6, YDR344C, HXT3, ATP22, SBE2, TRR1, TRP4, YDR355C, GGA1, EAF1, SEM1, CDC40, MOR1, KEI1, CTS2, FRQ1, PHO92, BCS1, ARH1, ATP17, SDH6, ARO10, COI1, CIN10,
SAC7, IAT4, SPT3, SHE9, RPT3, DIT1, MRP20, ADE8, DFM1, RAD30, HKR1, ARO80, CAD1, DYN2, RPN9, CYM1, GPI17, PPM1, PPZ2, THI74, LRS4, YDR444W, YDR445C, RPS18A, PPN1,
TSA2, NHX1, PFA5, MFA1, MRPL28, PKH3, TRS31, JIP4, YDR476C, PEX29, PHO8, KRE2, VPS52, VPS72, RIB3, MZM1, VPS3, LCD1, LPP1, PSP1, YDR509W, SDH7, EMI1, SLF1, EMI2,
API2, SNA2, APA2, CAB1, KRE28, IRC4, YDR541C, PAU10, YRF1-1, YEL077C, YEL075W-A, YEL074W, RMD6, DLD3, YEL068C, YEL067C, SIT1, AVT2, CAN1, NPR2, PRB1, AFG1, RML2, PAU2, FRD1,
GLY1, YEF1, CYC7, UTR4, RAD23, UTR5, MTC7, SPF1, ECM10, YEL028W, YEL025C, GEA2, URA3, TIM9, EAF5, GTT3, EDC3, GLC3, GCN4, YEL008W, MIT1, YEA6, YEA4, WBP1, SEC3,
NTF2, YER010C, PRE1, FAA2, BIM1, ISC1, GPA2, RPN3, SRB4, CHO1, GAL83, YPT31, ZRG8, EDC2, PHM8, HVG1, GLN3, YEN1, ERG28, ACA1, CAJ1, ISD11, RSM18, HOM3, PIC2,
HIS1, PET117, ICL1, RGI1, ARG56, YOS1, YER076C, ICP55, YER079W, GET2, AIM10, PTC2, TRP2, YER091C-A, AIM11, PUP3, RAD51, SHC1, YER097W, UBC6, AST2, SSA4, NUP157, MAM1, AVT6,
SCS2, GDI1, RTR1, MAG1, DDI1, UBP5, SCC4, YER158C, BUR6, RAD4, GCG1, DNF1, BCK2, CCA1, ADK2, RAD24, TMT1, BMH1, PDA1, DMC1, PUG1, YER188W, YER189W, YFL068W, YFL067W,
COS4, DDI3, SNO3, SNZ3, AAD16, AGP3, AQY3, ALR2, EMP47, FMP32, OTU1, LAM5, FET5, YPT1, MIL1, YFL032W, HAC1, AGX1, CAF16, GYP8, STE2, EPL1, PAU5, SMX2, MDJ1,
HSP12, YFL012W-A, IES1, AUA1, WWM1, CDC4, SEC4, NIC96, YPI1, RPN11, YFR006W, FAR7, UBP6, CMK1, IGD1, YFR018C, FAB1, ATG18, ROG3, LSB3, HIS2, ULI1, ECO1, MET10, YFR035C,
CDC26, ERJ5, IRC6, DUG1, MRX20, BNA6, KGD4, PRE4, RPN12, HXK1, YFR054C, IRC7, YFR057W, PAU11, YGL260W, VEL1, MNT2, FZF1, RTG2, RMR1, ZIP2, PDE1, DOC1, YGL239C, CSE1,
HAP2, SEC15, TAN1, EMC4, SAP4, SHE10, MTC3, SDT1, COG1, EDC1, NIF3, BOL2, MDM34, CLG1, YGL214W, SKI8, YPT32, SIP2, POX1, KEX1, MCM6, EMP24, YIP4, MDS3, DSD1,
MND1, ATG1, MPT5, YGL177W, XRN1, HUR1, PMR1, CUP2, RAD54, AIM14, YGL159W, ARI1, AMS1, LYS5, PEX14, NUT1, INO80, ARO2, TIP20, GPI10, HUL5, YGL140C, PCL10, YGL132W, CEG1,
CWC23, MET13, MON1, GPG1, COQ8, YGL118C, ARO5, YGL114W, CUE3, YGL109W, RMD9, USE1, TOS8, VPS45, SPC105, NBP35, YGL088W, MAD1, MIY3, YGL081W, MPC1, YGL074C, YGL069C, ALG2, PYC1,
DUO1, PKP2, GEP7, SDS23, ERV14, YGL052W, MST27, ALG13, RIM8, DST1, YGL041C, HEM2, OCH1, PNC1, VIR1, MIG1, YGL034C, HOP2, TRP5, YGL024W, STT3, ALK1, CKB1, BIL2, PDR1,
ERG4, SCL1, MPO1, PMC1, COG7, RPN14, ERG26, TFG2, PRP18, ECT1, STF2, SEC9, YGR011W, MCY1, EAT1, YGR022C, MTL1, THG1, YGR025W, YGR026W, MSP1, GSC2, TIM21, CAX4, ACB1,
YGR039W, MTE1, NQM1, TAM41, UFD1, YGR051C, MCO32, YGR054W, MUP1, LST7, SPR3, COX18, VHT1, GID10, ROM1, MRPL25, PEX8, GCD2, MRP13, RPL11B, PIL1, CTT1, NNF2, UTP22, ASK10,
TEL2, PCP1, SRB5, VMA21, VOA1, YGR107W, CLD1, SHY1, YGR115C, YGR117C, COG2, YGR122W, YGR122C-A, VSB1, YGR126W, YGR127W, SYF2, YGR130C, FHN1, PHB1, CAF130, LSB1, YGR137W, VPS62, BTN2,
SKN1, THI4, ECL1, NAT2, GPC1, GTO1, RTS3, GTR2, MRPS35, CLC1, PSD2, MSM1, YIP1, CBP4, YGR176W, PBP1, OKP1, RNR4, UBR1, YGR190C, TDH3, PDX1, XKS1, PMT6, YGR201C,
PCT1, YCH1, TDA10, MVB12, TRX2, RTA1, GPI1, MRPL9, TOS2, HSV2, DIE2, YGR228W, BNS1, YGR237C, YAP1802, YGR242W, MPC3, LSC2, CPD1, SOL4, RIE1, GCN5, PUP2, COQ6, GND2,
MTM1, RAD2, SAY1, YGR266W, FOL2, HUA1, SLH1, YGR273C, TAF1, RTT102, RNH70, CAB4, CWC22, YOR1, BGL2, ERV29, MAL13, MAL11, MAL12, PAU12, COS6, YRF1-3, YHL050C, YHL049C, ARN2,
PAU13, PXP3, DFP4, ECM34, ARN1, CBP2, YHL037C, MUP3, VMR1, GOS1, ECM29, WSC4, RIM101, SNF6, RIM4, AIM17, YLF2, YHL012W, YAP3, YHL008C, SHU1, OSH7, NEM1, STP2, SOD2,
VPS29, SPO13, YSC84, YSC83, ARG4, MAS2, THR1, RPN1, DAP2, YHI9, SLT2, YHR033W, PIH1, DOG2, DOG1, YHK8, CUP1-1, RSC30, CPR2, PCL5, PTC7, SAE3, LRP1, SAM35, STE12,
NAM8, RTC3, YNG2, MSR1, AHT1, HXT1, YHR095W, HXT5, PAL2, BIG1, KIC1, YPT35, TRR2, CDC12, CTM1, ERP5, UBA4, YHR112C, COX23, ORC6, CIA2, EPT1, YHS7, ECM14, IGO2,
ARO9, YHR138C, SPS100, YHR139C-A, YHR140W, PEX28, REC104, TDA11, MPC2, PRP8, ATG7, CTR2, FMO1, ROF1, STB5, OYE2, SSP1, GPI16, PTH1, ERG9, CTF8, LNP1, MDM31, AIM18, AIM46,
PPX1, CRG1, YHR210C, FLO5, YHR213W, YHR214W-A, YHR217C, YHR218W, YHR219W, YIL177C, PAU14, YIL175W, VTH1, IMA3, CSS1, YIL168W, SOA1, YIL165C, COA1, GUT2, RRD1, VPR1, MCM10, MLP2, ATG32,
SSL2, CCT2, REV7, OM45, VHS2, CSM2, MET18, AYR1, POG1, QDR1, PRM5, HIS5, SDP1, YIL108W, PFK26, MOB1, SLM1, SHQ1, XBP1, SGA1, FMC1, FYV10, PRK1, RSM25, AVT7,
AIM19, SDS3, RCI37, RPN2, SER33, SPO22, HOP1, MAM33, YIL067C, RNR3, FIS1, ARC15, YIL059C, VHR1, YIL055C, PCL7, NEO1, AGE2, TED1, PRM2, CST6, BCY1, YIL032C, YIL028W, RPB3,
VID28, SNL1, BAR1, MNT3, YIA6, EPS1, IST3, PAN1, MSL1, GAT4, VLD1, YIR016W, MET28, FLO11, YIR020C, YIR020W-A, MRS1, SEC11, INA22, MND2, DAL1, DAL4, DAL2, DAL7, HYR1,
GTT1, YPS6, PAU15, YIR042C, YIR043C, YJL225C, VTH2, HXT9, YJL218W, YJL215C, YJL213W, NCE101, RCY1, YJL202C, MBB1, UBP12, RPS14B, ATP12, SWI3, RFA3, YJL169W, HAL5, YJL163C, HSP150, YJL156W-A,
INO1, DAS1, ROQ1, TIM17, YAK1, RPB4, YUR1, GLG2, LCB3, MRS3, PBS2, YJL127W-A, SPT10, NIT2, PHO86, ASF1, MDV1, CCT7, IME2, GSM1, GSH1, LSB6, BCK1, YJL027C, RNR2,
APS3, PET130, YJL022W, BBC1, CCT3, MAD3, YJL012C-A, YJL009W, CCT8, SYS1, COX16, AVT1, POL31, MHO1, SPC1, CAL4, GPI14, ILV3, BNA1, RAV1, PET191, RAD26, MLO127, GEF1, NUP85,
POL32, SSC1, TAH11, UTR1, ISY1, RAD7, CDC8, APS2, PTK2, CCT5, ARP3, OPI3, CDC11, MIR1, EAF6, YJR084W, TMH11, STE18, EMC2, BIR1, YJR096W, AIM25, VPS25, SOD1, ECM27,
LIH1, CPA2, YMR1, YJR114W, DMO1, IBA57, YJR124C, ENT3, STR2, MCM22, YJR142W, MGM101, YJR146W, BAT2, YJR149W, DAL5, YJR154W, AAD10, THI11, YJR157W, SOR1, COS5, YKL225W, PAU16, COS9,
SRY1, OXP1, DOA1, TRP3, UBA1, STE6, CBT1, ADD66, TOR2, PTK1, YKT6, MIA40, MST1, ACP1, HYM1, PXA2, FAT3, MTR2, SPE1, STE3, ZRT3, SNU114, MRPL38, KKQ8, YKL162C,
SRP102, NNR2, YKL147C, AVT3, RPT1, MRP8, CMC1, YKL136W, APL2, OCT1, YKL131W, MYO3, YPK1, SSH4, YKL123W, VPH2, SBA1, RAD27, YKL111C, SLD2, SEG2, APE1, YPF1, MTC2, YKL097C,
YJU3, MBR1, BUD2, YKL091C, MIF2, CYT2, SRX1, YKL083W, SMY1, PSG1, AAN1, MUD2, OSI1, YKL070W, YNK1, YET1, BLI1, MPE1, DEF1, ASK1, SFK1, DCW1, PRI2, MMO1, PTM1,
RGT1, AIM26, YKL036C, UGP1, TUL1, YKL033W-A, TFA1, GPX1, URA6, SKA1, HCS1, ATP7, PUT3, CCE1, UFD4, LAC1, MRP17, MET14, PAP1, MEH1, FOX2, FPT1, YKR012C, YPT52, YKR018C,
VPS51, ALY1, RQT4, SET3, GMH1, SPO14, YKR033C, CAF4, KAE1, GAP1, YKR040C, UTH1, PLN1, TRK2, HFL1, MRS4, GLG1, UTP30, KTR2, TFA2, CCP1, GPT2, MET1, MTD1, HBS1,
TVP38, TGL4, MLP1, ESL2, PCK1, UBP11, SIR1, GEX2, YLL067C, YLL066C, PAU18, AYT1, GTT2, YLL059C, HSU1, YLL056C, YCT1, FRE6, COF1, LDB18, RNP1, SDH2, UBI4, YLL037W, PRP19,
GPI13, RRT7, TPO1, HSP104, SSA2, POM33, YLL020C, KNS1, BPT1, PUF3, YEH1, PSR1, LMO1, SFI1, DNM1, YLR001C, THI73, SSL1, SSK1, LOT6, POM34, YEH2, UBR2, SNF7, YLR030W,
SMF3, PAU23, NFG1, PDC1, IES3, SPT8, MNL2, PER33, SPC3, PET309, YLR076C, FMP25, GAL2, ALT1, XDJ1, NYV1, KIN2, HRT3, ICT1, ERG27, APC9, CDC45, LCL2, SEN2, YLR108C,
AHP1, CCW12, CFT2, MSL5, CLF1, TML25, SRN2, APC2, DCN1, CKI1, TIS11, RKM5, PUT1, GID11, YLR149C-A, PCD1, YLR152C, ASP3-1, YLR156W, ASP3-2, ASP3-3, YLR161W, YLR162W, MAS1, SHH4,
PUS5, SEC10, UPS2, IDP2, YLR177W, TFS1, VTA1, YLR184W, SKG3, ATG26, PEX13, HCR1, UPS1, NMT1, COQ9, MSS51, HMX1, ENT2, SEC13, CLB4, ATG38, CRR1, FRE1, CPR6, YLR217W,
MSC3, UCC1, YLR225C, ADY4, EST1, TOP3, FAR10, CSC1, GPN3, IRC20, RCK2, SSP120, SYM1, YLR252W, YLR255C, YLR257W, HSP60, LCB5, YPT6, NEJ1, DCS1, CMG1, YLR279W, RSO55, YLR282C,
PUT7, ECI1, RPS30A, MEC3, GUF1, SEC72, YLR294C, ATP14, YLR297W, YHC1, ECM38, EXG1, MET17, IMH1, YLR311C, ATG39, MRPL15, SPH1, VPS65, PEX30, TMA10, REC102, JIP3, YLR334C, GAS2,
YLR345W, YLR349W, LUG1, ATG33, VPS38, DCR2, SSQ1, ARC18, YLR374C, STP3, PSY3, YLR379W, CTF3, SMC6, REH1, STE23, ART10, ATP10, VPS33, BLS1, CTR3, YLR415C, YLR416C, CDC73, ATG17,
MAG2, YLR428C, ATG23, CAR2, RPS1A, YLR444C, VMA6, HMG2, LEU3, SST2, YLR456W, GAB1, YLR460C, PAU4, YLR463C, YLR465C, YRF1-4, YML133C, COS3, YML131W, ERO1, COX14, MSC1, RSC9, PGA3,
NDI1, YML119W, NGL3, YML116W-A, ATR1, CTK3, BUL2, COQ5, SEC65, MDM1, CAC2, TSL1, YML099W-A, TAF13, RPM2, YML090W, UFO1, ALO1, TUB1, YML082W, CPR3, DAK1, POB3, ITT1, ERV41,
MFT1, NTE1, HUG1, SML1, CMP2, CYB2, SUR7, GAL80, GSF2, YML047W-A, YMD8, YML034C-A, RAD52, NDC1, RCF1, TSA1, RPS18B, PPZ1, TRM9, UBX2, ERV25, ERG6, MIN4, YAP1, TRM12,
GLO1, YML003W, VRL1, YPT7, MIX17, MVP1, SEC59, SOK2, FMS1, UBC7, MSS1, CSI1, PEX12, EIS1, YMR031W-A, ARP9, RCH1, IMP2, CCS1, SUB1, ARA2, MCM1, YMR052C-A, STB2, FET3,
SEN15, SAM37, RNA14, ARG7, AEP1, KAR5, SOV1, UBX4, AVO2, TVP18, ABF2, SDD2, YMR075C-A, PDS5, VPS20, SEG1, PDL32, YTA12, YMR090W, AIP1, SNO1, SNZ1, MTG1, MUB1, LAF1,
YMR103C, YPK2, PGM2, YKU80, ILV2, HFD1, EUC1, MED11, FOL3, ASI1, YMR119W-A, YMR122C, NCW1, JLP2, REC114, ERG29, GID8, RIM11, YMR141C, NDE1, LDO16, IMP1, YIM1, YMR155W, AIM36,
ATG16, MSS11, PAH1, CEP3, EAR1, DDR48, YMR173W-A, PAI3, ECM5, MMT1, FPY1, CTL1, YMR193C-A, RPL36A, ICY1, YMR196W, VTI1, CIK1, YMR206W, MGL2, CEF1, SCJ1, ESC1, FSH2, MRE11,
MRPL44, ORA1, TAF7, FUS2, RNH1, BCH1, CUS1, COA6, GAD1, GTO3, HOR7, MLO1, YMR254C, GFD1, PET111, ROY1, TIF11, TPS3, YMR262W, PPA2, RRN9, URA10, RCE1, BUL1, DSK2,
PRM15, CAT8, AEP2, RIT1, YKU70, NGL2, TDA1, JNM1, UBP15, GAS1, UPA2, GLC8, PRE5, YMR315W, YMR316C-B, YMR317W, ADH6, FET4, YMR321C, YRF1-6, YNL338W, THI12, AAD14, RPD3, LEM3,
VNX1, ABH1, YNL319W, HXT14, PFS2, ATP11, RFA2, SKP2, MRPS18, BXI1, CLA4, MSB3, CAF40, CUS2, WSC2, HCH1, PRM1, MET2, YNL276C, GOR1, ALP1, LYP1, YNL266W, IST1, YIF1,
ATX1, DSL1, SIP3, GIS2, RTC4, TEX1, MRPL17, NRD1, SLA2, ATG2, ZWF1, LAP3, SIN4, PDR16, ELA1, SQS1, ATG4, ALG9, PEX17, RRG9, VID27, YNL208W, YNL205C, SPS19, NNR1,
WHI3, YNL195C, YNL194C, SWT21, NPR1, MRPL22, TDA7, MDG1, SKO1, BNI5, YNL165W, NSG2, CUZ1, PGA2, MFA2, YNL143C, NAM9, EAF7, YNL134C, CPT1, NRK1, TEP1, FAR11, ESBP6, NMA111,
MRP35, TOM70, DMA2, YNL115C, INP52, RAS2, APP1, YNL092W, NST1, SAL1, SWS2, FKH2, MTQ1, YNL058C, OCA2, POR1, MSG5, LAP2, BOP3, YNL040W, NCE103, BCL1, SIW14, SAM50, HDA1,
YNL018C, PBI2, YNL011C, ASI3, LST8, MRP7, DOM34, ATO2, YNR005C, VPS27, ATG3, LRO1, CSE2, PRP2, PHO91, YNR014W, ARE2, YNR025C, ALG12, SSK2, PPG1, ABZ1, SOL1, EGO4, MRPS12,
RSM19, ZRG17, BIO5, BIO3, MNT4, FRE4, YNR061C, YNR065C, YNR068C, BSC5, PDR18, YNR071C, COS10, YNR077C, YOL166C, BDS1, YOL163W, YOL162W, YOL160W, YOL159C-A, ENB1, IMA2, ZPS1, YOL153C, YOL150C,
PEX11, PSF3, RIB4, RRP40, YOL134C, HRT1, GAS4, VPS68, SMF1, MCH4, MSN1, SKM1, MSB4, YOL106W, NDJ1, ITR2, PKH2, YOL099C, SDD3, COQ3, SPO21, MSH2, MPD2, DUF1, MHF1,
PHM7, ATG34, ATG19, DSC2, SDH5, RTG1, INP54, MET22, CRT10, MAM3, ARG1, THI20, AIM39, DDR2, GAL11, GSH2, RRT8, NTG2, PRE6, YOL037C, YOL036W, SIL1, TLG2, ESC8, CMK2,
MDM12, RPB11, PHO80, ALG6, DNL4, SLG1, YOR008W-B, YOR012W, YOR013W, PET127, HSP10, DDL1, AHC1, STI1, CIN5, DFG16, HMS1, EXO1, PEP12, HIR2, CKB2, GLO4, CUE5, WHI2, TMC1,
YOR053W, VHS3, YOR055W, SGT1, LPL1, SLD7, YOR062C, RPL3, VPS5, VAM10, YOR072W, UFE1, SKI7, TCB1, YVC1, YOR097C, CRC1, OST2, PIN2, YOR105W, INP53, YOR111W, CEX1, AZF1, CIM1,
TRS33, RPT5, RTC5, GCY1, YOR121C, UBP2, IAH1, RGA1, AFI1, ORT1, YOR131C, IRC14, IDH2, SIA1, THI80, SPP2, MRPL23, ATG40, PDR5, NFI1, PUP1, PNS1, DDP1, DCI1, LAS17,
GSP2, YOR186W, IES4, SPR1, PEX27, TOA1, YOR199W, MRM1, HIS3, YOR203W, GEP3, PTP2, NPT1, MGM1, RUD3, YOR218C, RCN2, ODC2, DSC3, YOR225W, ISU2, MKK1, SSP2, APC5, OSW1,
TRE2, RPT4, GPN2, RBL2, PNT1, YOR268C, TPO4, MOD5, YOR277C, RFM1, YOR283W, HUA2, RDL1, MPD1, YOR289W, SNF2, YPK9, YOR292C, YOR296W, MBF1, YOR302W, CPA1, RRG7, COT1, FAA1,
PRO2, SNC2, PDR10, YOR331C, YOR333C, KRE5, YOR343C, YOR345C, PUT4, CIN1, TFB6, SOG2, PIP2, YOR364W, YOR365C, YOR366W, MRS6, GPB1, ALD4, YOR376W, ATF1, FIT3, FRE5, YOR385W, PHR1,
YOR387C, FDH1, YOR389W, HSP33, ERR1, YRF1-7, PAU22, HSP32, YPL278C, YPL277C, PLC1, DIP5, YPL264C, YPL261C, CUB1, VIK1, GYP5, YPL247C, RBD2, HUT1, SRP68, HSP82, VMA11, USV1, YPL229W,
CET1, CHP1, MMT2, GRE1, FMP40, PCL8, LEA1, PGC1, TPK2, AFT2, CSM4, YPL197C, OXR1, MIY2, NAB3, GUP2, POS5, UIP4, YPL185W, CTI6, TCO89, PPQ1, CUP9, TRE1, OYE3,
ATG29, SET6, BEM4, PRM4, PEP4, RRD2, YPL150W, ATG5, PPT2, PXA1, MKK2, UME1, ISU1, RPL5, SPO19, KAP120, SPC29, RNY1, MEI5, DBP1, MRP51, YPL114W, YPL113C, PEX25, GDE1,
CQD1, YPL102C, ATG21, INA17, MGR2, EEB1, GLR1, RLM1, YPL088W, YDC1, BRO1, SEN54, GCR1, YPL073C, YPL071C, ALD6, GRX5, LEE1, OAZ1, ARL3, VPS16, YFS1, SRL4, PHO85, RAD1,
ECM23, ULP1, VTC3, IRC15, SWI1, HST2, CIP1, MRPS16, RQC2, NCR1, LSP1, ULA1, HAT1, CIT3, YPR003C, HAL1, ICL2, HAA1, MRX21, DSS4, RLF2, SDD4, EAF3, CCL1, ATH1,
YPR027C, YOP1, APL4, CSR2, HTS1, ARP7, VMA13, TIP41, PUF2, THP3, YPR050C, NHP6A, TFB4, YPR059C, JID1, ROX1, UBA3, ISA2, HOS1, NOT5, LTP1, OPY2, YPR078C, MRL1, YPR089W,
NVJ2, YPR092W, RDS3, SYT1, LEC1, TMH18, MRPL51, PRE2, YTH1, RPN7, GLD1, HOB2, CTR1, YLH47, YPR126C, YPR130C, NAT3, TOM5, MSS18, YPR136C, TAZ1, YPR142C, ASN1, YPR146C, NCE102,
YPR150W, SUE1, PIN3, NCA2, TDA6, CUR1, KRE6, MRP2, MET16, NUT2, BSP1, YPR172W, DPB2, PRP4, HDA3, DPM1, GDB1, ATG13, MLC2, HPA2, OPT2, SGE1, ARR1, ARR3, YPR202W,
YPR203W, OLI1, VAR1, Q0297, GDH3, CNE1, YAL056C-A, GPB2, ACS1, FLC2, OAF1, YAL045C, BOL1, PTA1, YAL042C-A, ERV46, CDC24, YAL034C-B, FUN19, PRP45, GIP4, SNC1, MYO4, FRT2, SAW1,
FUN26, PSK1, TPD3, NTG1, SYN8, SPO7, FUN14, ERP2, YAL004W, VPS8, TFC3, NUP60, ERP1, RFA1, BUD14, PAU7, UIP3, YAR030C, YAR068W, YBL107W-A, MIX23, SRO77, SEA4, RTG3, SFT2,
ECM21, ATP1, MRP21, HOI1, BOI1, ALG3, PET112, NUP170, ATG8, YBL077W, SSA3, YBL065W, PRX1, KIP1, YBL062W, SKT5, YEL1, IAI11, SHP1, PTH2, PTC3, SEC17, RRT1, PRE7, ERD2,
MRPL16, APL3, YBL036C, POL12, RIB1, YBL029C-A, RRN10, PIM1, RFT1, APN2, PEP1, ACH1, HIR1, ECM15, NTH2, COQ1, GPI18, RCR1, UGA2, DSF2, FLR1, YBR012C, YBR013C, MNN2, GAL10,
SCO2, OLA1, ETR1, YPK3, PDX3, CSG2, SCO1, FAT1, CST26, QDR3, GIP1, ZTA1, FMP23, REG2, RFS1, YBR053C, YRO2, PRP6, MRX18, YBR062C, ECM2, ALG14, HSP26, SLM4, ECM33,
SEC18, UBC4, YBR085C-A, KHA1, GWT1, ARG3, YJL086C, ALY2, ARP4, PRY1, ARG2, YJL070C, YJL068C, MPM1, YJL064W, YHC3, PEP8, UBX6, RTT101, AIM22, SDH9, GYP6, YJL043W, MHP1, NSP1,
LOH1, KAR2, BET4, MAD2, NFT1, YLL017W, YPR204W, YCL019W, YBL005W-B, YDR034C-C, YDR098C-B, YDR170W-A, YDR210C-C, CSH1, YDR316W-A, YDR365W-B, LYS20, YER160C, YER053C-A, YER138C, YER159C-A, YGR161C-D, YGR027W-B, YGR038C-A, YGR038C-B,
YAR010C, YGR109W-A, YGR161C-C, YHL009W-B, YHL009W-A, YJR027W, YJR028W, YJR026W, YLR157C-B, LYS21, HSK3, YLR157C-A, YLR227W-B, YLR227W-A, ERI1, YML039W, YMR045C, GIP2, YNL284C-A, YNL284C-B, YOL103W-A, YOR142W-B, YOR142W-A, YOR192C-A, YOR343W-B,
YOR343W-A, YRF1-8, YPL257W-A, YPL257W-B, YPR137C-B, YPR137C-A, YPR158C-C, YPR158W-A, YBL005W-A, YBL101W-B, YBR012W-B, YCL020W, YDR210C-D, YHR214C-B, YHR214C-C, YJR029W, YLR410W-B, YML045W-A, YMR046C, YMR050C, YMR051C, YNL054W-B, YOR192C-B, YPR158W-B, YIL082W,
YKR035C, YLR154W-A, YLR434C

Microarray analysis - WT vs TF Deletion (indirect evidence; Salin 2008, PMID 18627600). Strain BY4742. Condition: Grown in YPD medium at 30 ºC to and A600 of 0.5. Sodium selenite (1 mM) treatment for 40 min. Transcription factor gene deletion. Genes negatively regulated (2852):
SEO1, YAL066W, YAL065C, YAL064W-B, YAL064W, YBR090C, TIM12, PHO3, PHO5, PBY1, RXT2, YBR103C-A, YMC2, IML3, AIM3, CYC8, RAD16, LYS2, YBR116C, TEF2, CBP6, GRS1, OPY1, YBR134W, CKS1,
MEC1, YBR138C, BMT2, MAK5, SUP45, MRPS9, RTC2, SPP381, RPB5, CNS1, SLI15, ICS2, AMN1, TOS1, EXO5, POP7, NPL4, SEC66, SMY2, ECM31, RPS6B, GDT1, NTC20, YBR190W, RIM2,
PGI1, YBR197C, MCM7, KTR3, DUR12, MET8, SDS24, YBR220C, YBR224W, SWC5, PBP2, ARC40, AAG1, ERT1, GPX2, RRT2, ENP1, SRB6, MTC4, RCF3, RGD1, TAE1, MIC12, SHM1, YPT10,
TSC10, REI1, BIT2, EFM2, RIF1, DPB3, PAF1, DUG2, MRPL27, APM3, VBA2, MAL31, YCL076W, YCL068C, CHA1, MRC1, KRR1, FYV5, PEX34, KAR4, SPB1, LRE1, APA1, ATG22, BIK1,
RNQ1, HBN1, YCL023C, KCC4, LEU2, NFS1, BUD3, GBP2, SGF29, CWH36, LDB16, YCL002C, RER1, YCR001W, CDC10, MRPL32, YCR006C, RVS161, YCR013C, POL4, RBP95, YCR018C-A, MAK32, MAK31, YCR022C,
FEN2, SNT1, ELO2, RRP43, RBK1, PHO87, BUD5, YCR038W-A, MATALPHA2, MATALPHA1, YCR041W, YCR043C, PER1, RRT12, IMG1, BUD23, YCR049C, ACL1, THR4, CTR86, PWP2, YIH1, TAH1, TVS1, HCM1,
RAD18, CPR4, IMG2, RSA4, SOL2, TRX3, YCR085W, YCR087C-A, ABP1, YCR090C, MSH3, CDC39, CDC50, HMRA2, HMRA1, YCR097W-A, GIT1, YCR099C, YCR102W-A, PAU3, ADH7, RDS1, AAD4, YDL240C-A, LRG1,
ADY3, GUD1, SSB1, YDL228C, HO, SHS1, YDL221W, GDH2, PRR2, NOP6, SHR3, UGA4, CWC2, NHP2, ACK1, TRM8, MGT1, YDL196W, SEC31, NUS1, ARF1, RPL35A, RBS1, INH1, PCL9,
DLD2, YDL177C, GID12, PAR32, GLT1, NRP1, YDL162C, ENT1, DHH1, YDL158C, DMO2, CMR1, CLB3, MSH5, SAS10, YDL152W, RPC53, ATG9, NOP14, YDL144C, CRD1, RPL35B, RDI1, SRF1, CDC53,
RPP1B, VCX1, PCL2, EXP1, YFH1, NUP84, TRM3, RRP42, NSE4, QRI1, POL3, SNU23, PMT1, YDL094C, PMT5, SRP14, NUR1, ASM4, LUC7, YDL086W, YDL085C-A, NDE2, RPS16B, RPL13A, RPP1A,
THI3, RPL31A, AHK1, YDL071C, BDF2, PEX19, UBC9, SYO1, YDL062W, RPS29B, TSR1, MBP1, PSA1, MCH1, PBP4, SLC1, LHP1, STP4, FAD1, SIR2, YDL038C, BSC1, PUS9, YDL032W, DBP10,
PRP9, MPS1, RTK1, DIA3, GPD1, YDL016C, TSC13, NOP1, SLX5, GRX6, YDL009C, ATP16, MCD1, RMD1, YRB1, RCR2, RAD57, MAF1, TRP1, YDR010C, RPL4B, KCS1, GCV1, ATG31, SES1,
RPS11A, REG1, PST2, MRH1, EHD3, KRS1, ENA2, ENA1, HEM12, PST1, EMC10, YOS9, TGL2, MAK21, RPS13, RTR2, PAA1, SNF11, PPH3, TFB5, PDC2, AFR1, SSS1, RRP1, SLU7,
VTC5, ILT1, RLI1, YDR095C, GIS1, TVP15, ARX1, YDR102C, SPO71, TMS1, TMN2, FOB1, ALT2, APC4, VBA4, TRM1, KIN1, MTC5, FIN1, YDR131C, YCF1, VPS61, MTQ2, PEX7, SAN1,
MKC7, SWI5, YDR149C, NUM1, CTH1, GIR2, RPA14, YDR157W, ACL4, SEC1, TRM82, TAF10, CDC37, SEC7, HSP42, SUP35, HMO1, UBC1, CSN9, NVJ3, SCC2, PLP1, ATC1, SND1, SLY1,
RVB1, HST4, NUP42, VPS64, SPC19, YDR203W, YDR209C, CPP2, GCD6, UPC2, SPR28, YDR220C, GTB1, CRF1, HTB1, HTA1, HEM1, RTN1, LYS4, SEC26, PRP28, YDR250C, BTT1, MET32, RMD5,
HSP78, SWM1, YDR262W, HEL2, YDR271C, DON1, YDR278C, PHM6, GCN2, INM2, NSE3, RTT103, YDR290W, HRQ1, SRP101, DPL1, SUR2, ATP5, BFR2, PRO1, CFT1, GPI11, CPR5, PFU1, PMT7,
SRB7, GIC2, SUM1, SSF2, IPK1, OMS1, HIM1, YFT2, SWA2, DAD4, ASP1, PEP7, UTP4, YCG1, YSP2, YDR327W, PEX3, RQC1, YDR338C, YDR340W, YDR344C, SVF1, MRP1, PAL1, YPS7,
ATP22, SBE2, YPQ2, YDR360W, BCP1, ESC2, ESF1, KEI1, DXO1, ATP17, RGA2, YRA1, NKP1, ATO3, RVS167, SXM1, NCB2, UTP5, HPT1, DIT2, RPB7, ADE8, SIZ1, RRP17, YDR413C,
ERD1, YDR417C, RPL12B, SIP1, SNX41, TIF35, YDR431W, NPL3, GPI17, PPZ2, GPI19, LRS4, DOT1, APT2, SSN2, YDR444W, YDR445C, ECM11, RPS17B, UTP6, RPS18A, GUK1, YDR455C, NHX1, TOM1,
STP1, SPP41, RMT2, YDR467C, SDC1, UGO1, PRP3, YDR476C, SNF1, SNM1, CWC21, KRE2, VPS72, VPS60, RIB3, SLD5, PKH1, IZH1, PUF6, ITR1, LCD1, RPL37B, PLM2, SAM2, GMC1,
GIN4, EMI1, GRX2, YDR514C, GRH1, EUG1, FPR2, URC2, SPS2, AGE1, API2, RBA50, HLR1, QCR7, CAB1, HSP31, STL1, PAD1, FDC1, YDR543C, YDR544C, YRF1-1, YEL075C, DSF1, HXT13,
YEL068C, CAN1, CIN8, SOM1, PCM1, POL5, MAK10, TCA17, YEL045C, IES6, GTA1, GDA1, UTR2, ANP1, MCM3, VMA3, SNU13, YEL025C, RIP1, PXP1, MMS21, PMP2, GTT3, EDC3, VAC8,
YEL008W, YEA6, IRC22, NOP16, FMP52, NUG1, PAC2, TIR1, PRE1, PRP22, BUD25, AFG3, SPC25, SBH2, PRO3, YAT2, GCD11, MIG3, SMB1, CHZ1, YER034W, ARB1, KRE29, YER039C-A, MXR1,
SAH1, ERG28, MEI4, SPO73, SAP1, TPA1, JHD1, FCY2, RPL34A, HMF1, PCL6, FCY21, FCY22, CEM1, VHR2, YER066C-A, MOT2, ARG56, RNR1, TDA2, ALD5, RPS24A, PTP3, YER076C, ICP55,
YER079W, SER3, UTP7, ILV1, DOT6, PTC2, TRP2, MET6, YER091C-A, IES5, TSC11, RAD51, UBP9, PRS2, RPS8B, RTT105, FLO8, KAP123, BOI2, RPL23B, YER121W, YCK3, DSE1, NSA2, LCP5,
VFA1, SAK1, RPS26B, PMD1, GLC7, YER134C, YER135C, YER137C, EMP65, UBP5, LSM5, SCC4, PEA2, OXA1, BEM2, MYG1, COG3, SPT2, CHD1, PAB1, DNF1, CCA1, RAD3, RAD24, ECM32,
PDA1, ISC10, YER186C, YRF1-2, YFL064C, YFL063W, SNO3, RGD2, SEC53, ACT1, YPT1, TUB2, RPO41, MOB2, MIL1, RIM15, YFL032W, CAK1, BST1, BUD27, FRS2, YFL019C, LPD1, SMX2, YFL015C,
VTC2, MSH4, DEG1, LOC1, SAD1, GCN20, MIC19, DCV1, GSY1, AIP5, IGD1, FAB1, CSS2, ATG18, PES4, LSB3, CDC14, SMC2, RPL2A, RPL29, QCR6, CDC26, RSC8, IRC5, SAP155,
KEG1, BNA6, KGD4, YFR056C, COS12, PAU11, YPS5, YGL258W-A, ADH4, ZRT1, HXK2, RAI1, GUS1, ANK1, KAP114, MTO1, YGL235W, ADE57, YGL230C, OST5, VRG4, BOL2, MDM34, NCS6, MIG2,
CHC1, YGL204C, GCN1, YGL193C, COX13, YGL188C, STR3, MND1, YGL182C, GTS1, YGL176C, SAE2, XRN1, ROK1, YGL165C, SUT1, YIP5, YGL159W, RCK1, YGL149W, RRT6, ROG1, MRF1, GPI10, YGL140C,
FLC3, MRM2, RPL1B, SNT2, SCS3, RPS2, NAB2, PRP43, ARO5, NSA1, CUE3, YGL109W, YGL108C, MLC1, VPS73, RPL28, YGL102C, YGK1, SEH1, LSG1, SRM1, PAN2, SPC105, NUP145, NBP35,
MF(ALPHA)2, MMS2, LCL3, KXD1, HNM1, RPL7A, HSF1, YGL072C, RPB9, NPY1, MRH4, PUS2, YBP2, SDS23, OLE1, PRM8, TIF4632, RPT6, ALG13, DST1, YGL042C, YGL041C, YGL039W, MIG1, RPL24A,
RPL30, CGR1, SCW11, CWH41, PGD1, YGL024W, GET1, JAC1, KAP122, BIL2, PUF4, LEU1, PMA1, BRP1, CDH1, CUL3, PEX31, NMA2, SNU71, MSB2, YGR016W, UGA1, THG1, YGR025W, POP6,
IMO32, RPL26B, YGR035C, KSS1, BUD9, TAM41, TFC4, UFD1, SCM4, YGR051C, YGR054W, MUP1, RSC1, PEF1, ERG25, ADE6, COX18, YGR064W, YGR067C, ART5, YGR069W, ROM1, ENV11, UPF3, YGR073C,
SMD1, PRP38, MRPL25, PAC10, YGR079W, TWF1, SLX9, RPL11B, UTP22, PRP31, DBF2, DRN1, VAS1, RRP46, TPC1, ESP1, TEL2, MDR1, GTF1, NOP7, YGR107W, CLB1, CLB6, DAM1, YGR114C,
YGR115C, RPS23A, NUP57, MEP1, PPT1, UTP8, PRE9, YGR137W, CBF2, ENP2, ECL1, RPL24B, CCM1, YGR151C, RSR1, CYS4, MTR3, NSR1, TIF4631, YGR164W, TRS65, PUS6, MSM1, ERG1, ATF2,
PBP1, QCR9, UBR1, TYS1, HGH1, BUB1, HIP1, PDX1, FYV8, SNG1, ELP2, TDA10, SER2, YGR210C, ZPR1, SLI1, RPS0A, YGR219W, HSV2, AZR1, AMA1, DIE2, NAS6, PHO81, YHB1,
MIC26, SPG1, KEL2, PEX21, PFK1, YGR242W, SDA1, MGA1, NOP19, ENO1, COQ6, MTM1, TNA1, BUD32, MES1, YGR265W, YGR269W, EFG1, YGR272C, YGR273C, TAF1, PXR1, YOR1, UPA1, ZUO1,
BIO2, IMA1, YGR290W, YGR293C, YHL050C, PAU13, YHL042W, YHL041W, EFM1, CBP2, GUT1, OCA5, YHL026C, SNF6, NPR3, SPO11, MCO14, DUR3, YLF2, OTU2, YHL012W, PRS3, STE20, YHL005C, MRP4,
LAG1, HSE1, RPL14B, QCR10, LEU5, TCD1, STP2, ERG11, TDA3, RPL27A, DIA4, ARD1, DED81, YHR020W, RPS27B, MYO1, VMA16, RPN1, RRM3, ERC1, PIH1, BRL1, PUT2, MSC7, VMA10,
BCD1, SRB2, DDE1, INM1, FSH1, YHR049C-A, COX6, CIC1, CUP1-1, YHR054C, RSC30, FYV4, VMA22, GIC1, RPP1, SSZ1, RRP3, SSF1, HTD2, DYS1, RRP4, TRM5, ERG7, NOP10, QNS1,
PPE1, NMD2, IRE1, LAM4, SAM35, IPI1, NAM8, RPF1, GAR1, HXT4, HXT1, PAL2, SFB3, TRA1, GEP4, SBE22, GRE3, YPT35, APE4, BZZ1, DMA1, COX23, MSH1, LSM12, EPT1,
YHR125W, ANS1, FUR1, ARP1, YHR130C, YHR131C, WSS1, YCK1, SPL2, YHR139C-A, RPL42B, RPC10, DCD1, YHR145C, CRP1, MRPL6, IMP3, SKG6, MTC6, SPO12, SPO16, RTT107, LIN1, PEX18, SOL3,
DNA2, DBP8, NMD3, YHR173C, ENO2, FMO1, SVP26, RGD3, PFS1, KOG1, IKI1, GPI16, CTF8, MDM31, NVJ1, RIX1, RPN10, PPX1, SMN1, RPS4B, SCH9, SKN7, SET5, BAT1, YHR214W,
PHO12, IMD2, YIL174W, YIL168W, YIL165C, NIT1, YIL163C, SMU2, POT1, BNR1, AIM20, UBP7, ESL1, MLP2, RPL40A, SLN1, PAN6, NDC80, YIL141W, RPL16A, CSM2, ASG1, MET18, RRT14, STH1,
SIM1, QDR2, RPI1, RHO3, POR2, SDP1, HOS4, HPM1, SEC24, DPH1, FYV10, BMT5, LYS12, YIL092W, UTP25, AVT7, YIL086C, KTR7, SDS3, CAB2, AIR1, THS1, RCI37, SEC28, PCI8,
RPS24B, SEC6, FIS1, EFM4, YRB2, SNP1, RGI2, YIL054W, GPP1, RPL34B, SYG1, MET30, CBR1, PKP1, APQ12, CAP2, BCY1, ULP2, SSM4, YIL025C, HIS6, MNT3, PDR11, TIR3, EST3,
FAA3, URM1, NAS2, BET1, CFD1, YIL001W, SGN1, MPH1, DJP1, EGH1, PRI1, DSN1, STS1, SQT1, RPR2, DAL81, INA22, YVH1, DAL1, DCG1, DAL7, MGA2, LYS1, GTT1, PAU1,
IMA4, YJL218W, REE1, IMA5, HXT8, OPT1, PEX2, PHO90, YJL195C, YJL193W, RPS14B, RPS22A, RPL39, MNN5, MNN11, RBH1, RPL17B, YJL175W, TOH1, ASG7, SET2, ERG20, TPK1, FMP33, PIR5,
FBP26, VPS35, SNA3, YJL150W, RPA34, IRC9, YUR1, TIF2, LCB3, YJL132W, AIM23, URA2, LSM1, ALB1, YJL120W, YJL119C, YJL118W, NCA3, UTP10, YJL107C, PAM16, MEF2, GSH1, CHS6, SAP185,
PHS1, RNR2, APS3, VTC4, RPC17, YJL007C, PRE3, MPP10, MRX12, SAG1, APL1, TDH2, PEX39, YJR015W, REC107, RBH2, GEA1, RAD26, URB2, NUP85, POL32, ANB1, CYC1, OSM1, BFA1,
KCH1, HIT1, YJR056C, PTK2, CBF1, MNN14, YAE1, RFC2, HAM1, LIA1, OPI3, CDC11, MIR1, YJR079W, YJR087W, GRR1, JSN1, BUD4, FIP1, IME1, RPL43B, JJJ3, YUH1, URA8, ADO1,
LIH1, PXP2, NNF1, YJR115W, STE24, ATP2, IBA57, RPS5, YJR124C, EFM3, STR2, MNS1, NMD5, XPT1, MET5, HIR3, RPS4A, HMS2, DAN1, YKL222C, COS9, URA1, YRA2, DOA1, LOS1,
MNN4, PTK1, PEX1, DPH2, CNB1, PXA2, MTR2, ASH1, LOT5, FAS1, PRS1, RPL17A, STE3, YKL177W, LST4, TPO5, EBP2, NNK1, YKL169C, KKQ8, TPK3, YKL165C-A, MCD4, PIR1, PIR3,
KDX1, APE2, RPS27A, RSM22, MCR1, DBR1, SDH1, RPC25, LTV1, TGL1, OCT1, PGM1, RRN3, OAC1, PRR1, APN1, RAD27, ABF1, HAP4, YKL107W, YKL106C-A, GFA1, UTP11, CWP1, CAB3,
HOT13, RRP14, TEF4, VMA5, SMY1, DHR2, YKL076C, LHS1, STB6, YKL070W, YKL069W, NUP100, YET1, MNR2, YKL063C, MSN4, TMA19, MDM35, YKL053W, CSE4, ANR2, DCW1, MMO1, PHD1, NFU1,
UGP1, TUL1, TTI1, IXR1, YKL030W, TCD2, PAN3, URA6, MAK11, SPT23, RAM2, MFI2, SWD2, CAP1, SFT1, RPL14A, AUR1, VPS1, YKR005C, MRPL13, TOF2, PRY2, YPT52, YKR015C, HEL1,
VPS51, NTR2, DBP7, RPC37, SAP190, YKR032W, DAL80, SPC34, SHB17, UIP5, YKR047W, NAP1, FMP46, DYN1, TRM2, RPS21A, TIF1, UTP30, TFA2, LAS1, OAF3, GPT2, YKR070W, SIS2, YKR073C,
AIM29, MSA2, VPS501, TRZ1, MTD1, RPF2, NUP133, PRP16, OMA1, TGL4, SRL3, SRP40, PTR2, RPL40B, UBP11, BAS1, MMP1, YLL054C, YLL053C, YBT1, RPL8B, ATG10, SDH2, VPS13, ENT4,
YLL037W, GRC3, RIX7, YLL032C, GPI13, ISA1, HIF1, SPA2, COX19, DPS1, EMC6, SOF1, COX17, DRS1, MMM1, ORC3, RTT109, NOC3, CMS1, THI73, RLP24, TEN1, YLR012C, MEU1, YEH2,
IRC25, SDO1, IZH3, AAT2, ADE16, RPL15A, YLR031W, RSC58, MLH2, YLR036C, COX12, RIC1, AFB1, TRX1, STU2, YLR046C, RPS0B, MLO50, FCF2, NRS1, OSW2, ERG3, SHM2, REX2, FRS1,
RPL22A, BUD28, BMT6, SND2, FYV7, RGR1, LAM6, RFU1, BUD20, SIC1, SRL2, EMP70, RAX2, SMC4, CSF1, GEP5, GIS3, IOC2, MIM2, ERG27, SEN2, REA1, REX3, YLR111W, HOG1,
CFT2, MSL5, TML25, YPS3, YLR124W, DIP2, ZRT2, ACE2, USB1, SLS1, YLR140W, RRN5, DPH6, RMP1, SPE4, SMD3, GID11, STM1, PCD1, ACS2, RNH203, ASP3-1, YLR162W, YLR169W, DPH5,
TAG1, CBF5, YLR179C, SAM1, VTA1, SWI6, EMG1, NCW2, PWP1, NOP56, YLR198C, PBA1, HRD3, TUB4, CDC123, CPR6, CCC1, RSA3, UTP13, IFH1, YLR225C, ECM22, CDC42, YLR230W, YLR232W,
YLR235C, VPS34, ARV1, MAP1, CDD1, YEF3, YLR255C, HAP1, GSY2, VPS63, TMA7, RED1, RPS28B, PDR8, BOP2, SEC22, CMG1, YCS4, PIG1, YSH1, YLR278C, YLR279W, YLR280C, RSO55, NNT1,
CTS1, YLR287C, MEC3, GCD7, GSP1, EXG1, HRI1, YLR302C, ACO1, STT4, CDA2, CDC3, YLR317W, BUD6, MMS22, SFH1, RPL38, NMA1, CHS5, JIP3, SGD1, YLR339C, RPP0, SPO77, RPL26A,
CIS1, KAP95, DIC1, YLR349W, BUD8, TAL1, ILV5, RSC2, YLR358C, ADE13, STE11, YLR363W-A, GRX8, ROM2, ELO3, VID22, YLR374C, SEC61, IKI3, SWC7, VAC14, RPS29A, ATP10, CST9, AFG2,
BDF1, YLR400W, DUS3, YLR402W, DUS4, RPL31B, UTP21, VIP1, BER1, INA1, VPS36, YLR419W, URA4, DCK1, TDA5, YLR428C, CRN1, SEN1, IMD3, CNA1, TSR2, LSM3, MRPL4, SEC39, GMC2,
FPR4, LEU3, RIF2, PDP3, NBP1, YLR460C, PAU4, YLR462W, YLR465C, YRF1-4, YRF1-5, COX14, RSC9, ERG13, TUB3, YML122C, GTR1, YML119W, NGL3, DAT1, YML108W, URA5, SEC65, NUP188, YML101C-A,
CUE4, YML099W-A, TAF13, YML096W, YML094C-A, UTP14, PRE8, AIM33, TUB1, YML084W, YML083C, TDA9, WAR1, FPR3, RPL6A, TCB3, POB3, SMA2, ORC1, RPS1B, OGG1, CYB2, YML053C, RRN11, CAT2,
VPS71, LFT1, CGI121, AMD1, SRC1, TSA1, YOX1, RPS18B, NSE5, APT1, CVM2, YML018C, PSP2, TAF11, YML012C-A, ERV25, RAD33, SPT5, YML009W-B, YML009C-A, ERG6, YML003W, YPT7, CDC5, AIM34,
TAF4, PLB2, HXT2, BUD22, ERG5, STB4, MAC1, YMR027W, TAP42, FAR8, HOF1, MIH1, ARG80, IOC4, ERB1, FAR3, STV1, AAC1, YMR057C, FET3, SAM37, RNA14, KAR5, SDD2, RCO1,
PDS5, SEC14, NAM7, ADH3, SEG1, NPL6, UTP15, CTF13, SNO1, ATP25, MUB1, SPG4, MYO5, YMR114C, ASC1, SPC24, ADE17, YMR122C, PKR1, EPO1, STO1, DLT1, SAS2, ECM16, DPI35,
RRB1, ERG29, YMR135W-A, SIP5, RPL13B, FDO1, TIF34, LDO45, YIM1, YMR153C-A, RIM13, AIM36, MRPS8, YMR158C-A, CVM1, HLJ1, INP2, MSS11, EAR1, SIP18, SSO2, RTP1, HSC82, YMR187C, SGS1,
SPG5, GYL1, YMR194C-A, CLN1, RAD14, TOM40, PFK2, HFA1, YMR209C, EFR3, GAS3, SKY1, GUA1, TRS130, ESC1, FMP42, MTF1, RPS10B, PEP5, RNH1, TAF9, YHM2, RPL20A, FAA4, RKR1,
GAD1, YMR253C, YMR254C, COX7, PET111, SAP30, CUE1, PRP24, RCE1, CAT8, GPI12, AEP2, HAS1, GOT1, YMR294W-A, LCB1, PRC1, LIP1, DYN3, ADE4, YME2, YMR304C-A, SCW10, NIP1, ELP6,
YMR316C-A, YMR316C-B, YNL337W, SNO2, SNZ2, PEX6, MDJ2, EGT2, KRE1, HXT14, PHA2, EMW1, ZIM17, KRI1, MRPS18, BXI1, YPT11, YNL303W, RPS19B, TOS6, TRF5, YNL296W, MRX6, RIM21, PUS4,
RFC3, PCL1, SEC21, MRPL10, POP3, ERG24, CAF120, BOR1, TOF1, BNI1, BSC4, PIK1, POL2, ORC5, LTO1, FOL1, NRD1, RPA49, CRS1, VPS75, CWC25, SUI1, YTP1, YNL235C, BNI4,
CSL4, URE2, YNL228W, JJJ1, SSU72, POP1, ALG9, MGS1, PPN2, RAP1, PEX17, SSB2, YNL208W, RIO2, RTT106, YNL205C, SPS18, YNL203C, PSY2, SLZ1, SRP1, KAR1, UBP10, NPR1, IPI3,
YNL179C, RPS3, NOP13, APC1, PSD1, FMP41, BNI5, YNL162W-A, RPL42A, CBK1, YGP1, ASI2, GIM3, RPC31, YNL150W, YNL143C, MEP2, AAH1, YNL140C, FPR1, YNL134C, KRE33, TOM22, CPT1, NRK1,
TEP1, NAF1, NCS2, YNL115C, YNL114C, RPC19, DBP2, CYB5, NOP15, YAF9, INP52, YNL105W, LEU4, POL1, AVT4, MIC27, RAS2, PHO23, RPS7B, YNL095C, TOP2, TCB2, PMS1, EOS1, TPM1,
NIS1, MLF3, MSK1, LAT1, RPL16B, RPL9B, SUN4, YDJ1, GCD10, NOP2, ARP5, YNL057W, VAC7, COX5A, ALG11, SLM2, YNL046W, YIP3, COG6, GPI15, IDH1, HHT2, HHF2, YNL028W, SSN8,
FAP1, ARK1, YNL019C, YNL018C, PUB1, SPO1, PYP1, SIS1, HRB1, RLP7, DOM34, CIT1, YNR001W-A, ATO2, RPC34, SWM2, YNR005C, VPS27, URK1, SMM1, ACC1, RCF2, YNR021W, SNF12, MPP6,
SEC12, HUB1, SOL1, MRPS12, RSM19, DBP6, COQ2, MVD1, AGA1, FPK1, MSO1, LYS9, POP2, NOG2, ESF2, BIO4, BIO3, PUL3, PUL4, YNR065C, DSE4, HXT17, AIF1, AAD15, YOL163W,
YOL162W, GRE2, DCP1, CTR9, NOP8, RRP40, PPM2, ARG8, CDC33, PFK27, YOL134C, YOL131W, ALR1, YGK3, MDH2, TRM11, RPS19A, RPL18A, YOL118C, RRI2, PAP2, MDY2, ZEO1, YOL107W, WSC3,
TPT1, IZH4, SDD3, WRS1, HMI1, RFC4, TRM10, ADH1, PHM7, IRA2, REX4, YOL079W, ATP19, BRX1, MDM20, YOL075C, NUF2, RTG1, PRS5, GPD2, YOL057W, PSH1, DDR2, SPE2, YOL050C,
